Organism: Mus musculus
Source: TRRUST v2
Content: regulatory links found by sentence-based text mining and checked by hand

Activated targets (1):
- Slc2a3 (solute carrier family 2 (facilitated glucose transporter), member 3): PMID 15054091

Repressed targets (1):
- Abcb1a (ATP-binding cassette, sub-family B member 1A): PMID 17072343

Targets, direction not stated (5):
- Avp (arginine vasopressin): PMID 16934871
- Bmi1 (Bmi1 proto-oncogene, polycomb ring finger): PMID 24648416
- Egfr (epidermal growth factor receptor): PMID 17595327
- Mia (MIA SH3 domain containing): PMID 23672612
- Nono (non-POU-domain-containing, octamer binding protein): PMID 24349210

Transcription factor: Ybx1 (Y box protein 1)
